Vanillate (cpd04073) in ModelSEED biochemistry

formula C8H7O4, charge -1, mass 167.0; SMILES COc1cc(C(=O)[O-])ccc1O; InChIKey WKOLLVMJNQIZCI-UHFFFAOYSA-M

Synonyms: 4-HYDROXY-3-METHOXYBENZOATE; 4-Hydroxy-3-methoxybenzoate; 4-Hydroxy-3-methoxybenzoic acid; 4-hydroxy-3-methoxybenzoate; 4-hydroxy-3-methoxybenzoic acid; Vanillic acid; vanillic acid

KEGG C06672; MetaCyc VANILLATE; ChEBI 16632; BiGG vanlt

Formed in:
- NADH + O2 + Vanillin => H2O + NAD + Vanillate (rxn03585, EC 1.2.3.9)
- H2O + NAD + Vanillin => NADH + 2 H+ + Vanillate (rxn03969, EC 1.2.1.67)
- H+ [outside] + Vanillate [third compartment] <=> H+ [inside] + Vanillate [inside] (rxn12438)
- H+ [outside] + Vanillate [outside] <=> H+ [inside] + Vanillate [inside] (rxn12816)
- Vanillate [inside] <=> Vanillate [outside] (rxn12818)
- H+ + 5-Carboxyvanillic acid <=> CO2 + Vanillate (rxn16138)
- Protocatechuate + 5-Methyltetrahydrofolate => Tetrahydrofolate + Vanillate (rxn23757)
- Cyanidin 3-O-glucoside + 1-O-Vanilloyl-beta-D-glucose <=> H+ + Vanillate + Cyanidin 3,7-di-O-beta-D-glucoside (rxn40108, EC 2.4.1.300)
- Pelargonidin 3-glucoside + 1-O-Vanilloyl-beta-D-glucose => H+ + Vanillate + Pelargonidin 3,7-di-O-beta-D-glucoside (rxn40136)
- Mirtillin + 1-O-Vanilloyl-beta-D-glucose <=> H+ + Vanillate + Delphinidin 3,7-di-O-beta-D-glucoside (rxn40137)
- Mirtillin + 1-O-Vanilloyl-beta-D-glucose => H+ + Vanillate + Delphin (rxn43200, EC 2.4.1.299)
- Cyanidin 3-O-glucoside + 1-O-Vanilloyl-beta-D-glucose => H+ + Vanillate + cyanidin-3,5-diglucoside (rxn44178)
- Pelargonidin 3-glucoside + 1-O-Vanilloyl-beta-D-glucose => H+ + Vanillate + pelargonidin-3,5-diglucoside (rxn48416)
- H2O + O2 + Vanillin => H2O2 + H+ + Vanillate (rxn54583)
Consumed in:
- NADH + O2 + H+ + Vanillate => H2O + NAD + Formaldehyde + Protocatechuate (rxn03586, EC 1.14.13.82)
- H+ + Cbl + Vanillate <=> Protocatechuate + Methylcobalamin (rxn07483, EC 1.2.3.-)
- ATP + L-Glutamate + Vanillate <=> PPi + AMP + H+ + N-(4-hydroxy-3-methoxybenzoyl)-L-glutamate (rxn21192, EC 6.3.-.-)
- all-trans-Hexaprenyl diphosphate + Vanillate => PPi + 3-Hexaprenyl-4-hydroxy-5-methoxybenzoate (rxn43130)
- Vanillate + THF-GLU-N <=> Protocatechuate (rxn45294)
- H+ + Vanillate => CO2 + Guaiacol (rxn53165)
- UDP-glucose + Vanillate <=> UDP + 1-O-Vanilloyl-beta-D-glucose (rxn53368)
- H+ + Vanillate + a [Co(I) methoxylated-aromatic-compound-specific corrinoid protein] <=> Protocatechuate + a [methyl-Co(III) methoxylated-aromatic-compound-specific corrinoid protein] (rxn57439)